indole-3-acetaldehyde-oxime,NADPH:oxidoreductase
KEGG reaction R08607

[Equation]
Indole-3-acetaldehyde oxime + NADPH + Oxygen + H+ <=> Indole-3-acetaldoxime N-oxide + NADP+ + H2O

[Compounds]
* H2O (C00001, H2O)
* NADPH (C00005, C21H30N7O17P3)
* NADP+ (C00006, C21H29N7O17P3)
* Oxygen (C00007, O2)
* H+ (C00080, H)
* Indole-3-acetaldehyde oxime (C02937, C10H10N2O)
* Indole-3-acetaldoxime N-oxide (C17204, C10H10N2O2)

[Enzymes]
* aromatic aldoxime N-monooxygenase (EC 1.14.14.45)
* (EC 1.14.-.-)

[Comment]
* Reaction class
* RC00001  C00005_C00006
* RC02452  C02937_C17204
